# selectin, lymphocyte
KEGG ortholog K06495
Symbol: SELL, CD62L

Pathways
- Cell adhesion molecules (map04514)

Functional classification
- KEGG Orthology (KO) > Brite Hierarchies > Protein families: signaling and cellular processes > Cell adhesion molecules
- KEGG Orthology (KO) > Brite Hierarchies > Protein families: signaling and cellular processes > CD molecules
- KEGG Orthology (KO) > Brite Hierarchies > Protein families: signaling and cellular processes > Glycosaminoglycan binding proteins
- KEGG Orthology (KO) > Brite Hierarchies > Protein families: signaling and cellular processes > Lectins
- Cell adhesion molecules > Lectins > Selectins and C-type lectins
- CD molecules > Proteins
- Glycosaminoglycan binding proteins > Heparan sulfate / Heparin > Adhesion molecules of cell surface
- Lectins > C-Type lectins > Selectins

Genes in model organisms
- Homo sapiens (human): SELL
- Mus musculus (house mouse): Sell
- Rattus norvegicus (rat): Sell

References
- Siegelman MH and Weissman IL. Human homologue of mouse lymph node homing receptor: evolutionary conservation at tandem cell interaction domains. Proc Natl Acad Sci U S A 86:5562-6 (1989) PMID:2664786
- Wedepohl S et al. l-Selectin - A dynamic regulator of leukocyte migration. Eur J Cell Biol 91:257-64 (2012) doi:10.1016/j.ejcb.2011.02.007
